MIR2467 (Homo sapiens): relations recorded in Comparative Toxicogenomics Database

MIR2467 is affected by chenodeoxycholic acid [PMID 27174168]; paracetamol [PMID 25092309]; sodium arsenite [PMID 34032870].